Ortholog: ATP-dependent DNA helicase DinG
KEGG ortholog K03722
Symbol: dinG
EC: 5.6.2.3

[Functional classification]
KEGG Orthology (KO) > Brite Hierarchies > Protein families: genetic information processing > DNA repair and recombination proteins
Enzymes > 5. Isomerases > 5.6  Isomerases altering macromolecular conformation > 5.6.2  Enzymes altering nucleic acid conformation > 5.6.2.3  DNA 5'-3' helicase
DNA repair and recombination proteins > Prokaryotic type > Other factors with a suspected DNA repair function > DNA helicases

[Genes in model organisms]
Escherichia coli K-12 MG1655: dinG, yoaA
Bacillus subtilis subsp. subtilis 168: ypvA, dinG
Mycobacterium tuberculosis H37Rv: dinG
Pseudomonas aeruginosa PAO1: PA1045

[Cross-references]
COG: COG1199

[References]
Koonin EV. Escherichia coli dinG gene encodes a putative DNA helicase related to a group of eukaryotic helicases including Rad3 protein. Nucleic Acids Res 21:1497 (1993) PMID:8385320
